Pathway figure: Illustration of a proposed pathway for physiological cortisol transport from blood capillaries, through the interstitial fluid (ISF), to the sweat gland
Paper: Non-Invasive Blood Cortisol Estimation from Sweat Analysis by Kinetic Modeling of Cortisol Transport Dynamics. Xiaoyu Yin, et al. Sensors (Basel). 2025 Aug;25(15). PMC12349575, F1

Caption: (A) Illustration of a proposed pathway for physiological cortisol transport from blood capillaries, through the interstitial fluid (ISF), to the sweat gland. (B) Schematic representation of the corresponding cortisol transport model, including compartments and associated equations. Details on the equations can be found in Section 2.2
